Cyclohex-1-ene-1-carbonyl-CoA
KEGG compound C09811
Also called: Cyclohex-1-ene-1-carboxyl-CoA

## Properties
* Formula: C28H44N7O17P3S
* Exact mass: 875.1727
* Mol weight: 875.67

## Reactions
* Cyclohex-1-ene-1-carbonyl-CoA + H2O <=> 2-Hydroxycyclohexane-1-carbonyl-CoA (R05600, EC 4.2.1.-)
* Cyclohexane-1-carbonyl-CoA + Acceptor <=> Cyclohex-1-ene-1-carbonyl-CoA + Reduced acceptor (R05619, EC 1.3.-.-)
* Cyclohex-1-ene-1-carbonyl-CoA + Electron-transferring flavoprotein <=> Cyclohexa-1,5-diene-1-carbonyl-CoA + Reduced electron-transferring flavoprotein (R09252, EC 1.3.8.10)
* Cyclohexane-1-carbonyl-CoA + Electron-transferring flavoprotein <=> Cyclohex-1-ene-1-carbonyl-CoA + Reduced electron-transferring flavoprotein (R10601, EC 1.3.8.11)
* Cyclohexane-1-carbonyl-CoA + NADP+ <=> Cyclohex-1-ene-1-carbonyl-CoA + NADPH + H+ (R12453, EC 1.3.1.120)

## Pathways
* Benzoate degradation (map00362)
* Metabolic pathways (map01100)
* Microbial metabolism in diverse environments (map01120)
* Degradation of aromatic compounds (map01220)

## Modules
* Benzoate degradation, cyclohexanecarboxylic acid =>pimeloyl-CoA (M00540)

## Classification
* Lipids > FA  Fatty acyls > FA07 Fatty esters > FA0705 Fatty acyl CoAs

## Cross-references
* PubChem: 11999
* LIPIDMAPS: LMFA07050308
* PDB-CCD: 4KW[PDBj]
* NIKKAJI: J2.771.163D
